Kanamycin
Mus musculus, Comparative Toxicogenomics Database, MeSH D007612

Kanamycin results in decreased expression of protein:
- Diaph1, Rhoa (PMID 16521128)

Kanamycin results in increased expression of protein:
- Prdx3 (PMID 23626763)
- Rhoa (PMID 16521128)

Kanamycin results in increased expression of mRNA:
- Prdx3 (PMID 23626763)

Interactions in context:
- Kanamycin inhibits the reaction [DIAPH1 binds to RHOA] (PMID 16521128)
- Kanamycin promotes the reaction [RAC1 binds to NCF2] (PMID 16521128)
- 2,3-dihydroxybenzoic acid promotes the reaction [Kanamycin results in increased expression of PRDX3 protein] (PMID 23626763)
- SLC1A3 affects the susceptibility to Kanamycin (PMID 15862894)

Effects on cell and tissue processes:
- 2,3-dihydroxybenzoic acid inhibits the reaction [Kanamycin results in increased cell death], in Hair Cells, Auditory (PMID 23626763)
- Kanamycin results in increased cell death, in Hair Cells, Auditory (PMID 23626763)
